phosphatidylglycerol (dihexadec-9-enoyl, n-C16:1) (cpd26463) in ModelSEED biochemistry

formula C38H70O10P, charge -1, mass 718.0; SMILES CCCCCC/C=C/CCCCCCCC(=O)OC[C@H](COP(=O)([O-])OC[C@@H](O)CO)OC(=O)CCCCCCC/C=C/CCCCCC; InChIKey GHQNERCMPIDAAU-WFDPYMBVSA-M

MetaCyc CPD0-2330

Formed in:
- H2O [inside] + ATP [inside] + phosphatidylglycerol (dihexadec-9-enoyl, n-C16:1) [inside] => ADP [inside] + Phosphate [inside] + H+ [inside] + phosphatidylglycerol (dihexadec-9-enoyl, n-C16:1) [outside] (rxn18349, EC 3.6.3.1)
- H2O + Phosphatidylglycerophosphate (dihexadec-9-enoyl, n-C16:1) => Phosphate + phosphatidylglycerol (dihexadec-9-enoyl, n-C16:1) (rxn36938, EC 3.1.3.27)